# hsa-miR-224-5p
Organism: Homo sapiens
Identifier: MIMAT0000281

Regulation collected from pathway and interaction resources:
RELA (Transcription factor p65) activates (majority of sources) or inhibits hsa-miR-224-5p [ExTRI, TransmiR; PMID 22178270, 23474441, 23988648, 26307684]
HIF1A (Hypoxia-inducible factor 1-alpha) induces transcription of hsa-miR-224-5p [TransmiR; PMID 24767210, 28173803]
E2F1 (Transcription factor E2F1) induces transcription of hsa-miR-224-5p [TransmiR; PMID 25341426]
JUN (Transcription factor Jun) induces transcription of hsa-miR-224-5p [TransmiR; PMID 26187928]
NFKB1 (Nuclear factor NF-kappa-B p105 subunit) induces transcription of hsa-miR-224-5p [TransmiR; PMID 22178270]
TGFB1 (Transforming growth factor beta-1 proprotein) induces transcription of hsa-miR-224-5p [TransmiR; PMID 20118412]
TP53 (Cellular tumor antigen p53) activates (majority of sources) or inhibits hsa-miR-224-5p [ExTRI, TransmiR; PMID 23474441]